demethyldeoxyspectinabilin (cpd38315) in ModelSEED biochemistry

formula C27H31NO5, charge 0; SMILES CC(=C\C(C)=C\c1ccc([N+](=O)[O-])cc1)/C=C(C)/C=C(\C)CCc1oc(=O)c(C)c(O)c1C; InChIKey UDHPWBWPHDPFAZ-AQWWNALJSA-N

Synonyms: 2-hydroxy-3,5-dimethyl-6-[(3E,5E,7E,9E)-3,5,7,9-tetramethyl-10-(4-nitrophenyl)deca-3,5,7,9-tetraen-1-yl]pyran-4-one; 3,5-dimethyl-4-oxo-6-[(3E,5E,7E,9E)-3,5,7,9-tetramethyl-10-(4-nitrophenyl)deca-3,5,7,9-tetraen-1-yl]-4H-pyran-2-olate

MetaCyc CPD-21835; ChEBI 142872

Formed in:
- 6 NADPH + 13 H+ + Malonyl-CoA + 6 D-methylmalonyl-CoA + 4-nitrobenzoyl-CoA => 5 H2O + 6 NADP + 8 CoA + 7 CO2 + demethyldeoxyspectinabilin (rxn54578)
- (2Z,4Z,8E,10E,12E,14E)-3,5-dihydroxy-2,4,8,10,12,14-hexamethyl-15-(4-nitrophenyl)pentadeca-2,4,8,10,12,14-hexaenoyl-[spectinabilin polyketide synthase] <=> demethyldeoxyspectinabilin + a holo-[spectinabilin polyketide synthase] (rxn57661)
Consumed in:
- S-Adenosyl-L-methionine + demethyldeoxyspectinabilin <=> S-Adenosyl-homocysteine + H+ + deoxyspectinabilin (rxn54604)